A biochemical reaction

Equation
sn-Glycerol 3-phosphate + Oxygen <=> Glycerone phosphate + Hydrogen peroxide

Compounds
  Oxygen (C00007, O2)
  Hydrogen peroxide (C00027, H2O2)
  sn-Glycerol 3-phosphate (C00093, C3H9O6P)
  Glycerone phosphate (C00111, C3H7O6P)

Substrate-product pairs
  sn-Glycerol 3-phosphate / Glycerone phosphate (RC00029)
  Oxygen / Hydrogen peroxide (RC02755)

Pathways
  Glycerophospholipid metabolism (map00564)
  Metabolic pathways (map01100)
  Biosynthesis of secondary metabolites (map01110)

Name of this reaction: sn-glycerol-3-phosphate:oxygen 2-oxidoreductase
KEGG reaction R00846

Enzymes
  glycerol-3-phosphate oxidase (EC 1.1.3.21)

Orthologs
  alpha-glycerophosphate oxidase (glpO, K00105)
  glycerol-3-phosphate oxidase (glpD, K28477)

Cross-references
  RHEA: 18372
